isl2b (ZFIN:ZDB-GENE-990415-133)
GO-CAM causal activity model. Organism: Danio rerio.

Annotated activities:
- isl2b acts causally upstream of or within exocrine pancreas development [genetic interaction: PMID 23518338]